RHEA:12552: pinosylvin synthase

Enzyme classification: EC 2.3.1.146, pinosylvin synthase
Equation: (E)-cinnamoyl-CoA + 3 malonyl-CoA + 3 H(+) = (E)-pinosylvin + 4 CO2 + 4 CoA
Left side:
- (E)-cinnamoyl-CoA [(E)-cinnamoyl-CoA(4−)]: CHEBI:57252; formula C30H38N7O17P3S, charge -4; SMILES CC(C)(COP(=O)([O-])OP(=O)([O-])OC[C@H]1O[C@@H](n2cnc3c(N)ncnc32)[C@H](O)[C@@H]1OP(=O)([O-])[O-])[C@@H](O)C(=O)NCCC(=O)NCCSC(=O)/C=C/c1ccccc1
- 3 x malonyl-CoA [malonyl-CoA(5−)]: CHEBI:57384; formula C24H33N7O19P3S, charge -5; SMILES CC(C)(COP(=O)([O-])OP(=O)([O-])OC[C@H]1O[C@@H](n2cnc3c(N)ncnc32)[C@H](O)[C@@H]1OP(=O)([O-])[O-])[C@@H](O)C(=O)NCCC(=O)NCCSC(=O)CC(=O)[O-]
- 3 x H(+) [hydron]: CHEBI:15378; formula H, charge 1; SMILES [H+]
Right side:
- (E)-pinosylvin [trans-pinosylvin]: CHEBI:17323; formula C14H12O2, charge 0; SMILES Oc1cc(O)cc(/C=C/c2ccccc2)c1
- 4 x CO2 [carbon dioxide]: CHEBI:16526; formula CO2, charge 0; SMILES O=C=O
- 4 x CoA [coenzyme A(4−)]: CHEBI:57287; formula C21H32N7O16P3S, charge -4; SMILES CC(C)(COP(=O)([O-])OP(=O)([O-])OC[C@H]1O[C@@H](n2cnc3c(N)ncnc32)[C@H](O)[C@@H]1OP(=O)([O-])[O-])[C@@H](O)C(=O)NCCC(=O)NCCS
Reaction SMILES (left to right): CC(C)(COP(=O)([O-])OP(=O)([O-])OC[C@H]1O[C@@H](N2C=NC3=C2N=CN=C3N)[C@H](O)[C@@H]1OP(=O)([O-])[O-])[C@@H](O)C(=O)NCCC(=O)NCCSC(=O)/C=C/C1=CC=CC=C1.CC(C)(COP(=O)([O-])OP(=O)([O-])OC[C@H]1O[C@@H](N2C=NC3=C2N=CN=C3N)[C@H](O)[C@@H]1OP(=O)([O-])[O-])[C@@H](O)C(=O)NCCC(=O)NCCSC(=O)CC(=O)[O-].CC(C)(COP(=O)([O-])OP(=O)([O-])OC[C@H]1O[C@@H](N2C=NC3=C2N=CN=C3N)[C@H](O)[C@@H]1OP(=O)([O-])[O-])[C@@H](O)C(=O)NCCC(=O)NCCSC(=O)CC(=O)[O-].CC(C)(COP(=O)([O-])OP(=O)([O-])OC[C@H]1O[C@@H](N2C=NC3=C2N=CN=C3N)[C@H](O)[C@@H]1OP(=O)([O-])[O-])[C@@H](O)C(=O)NCCC(=O)NCCSC(=O)CC(=O)[O-].[H+].[H+].[H+]>>OC1=CC(O)=CC(/C=C/C2=CC=CC=C2)=C1.O=C=O.O=C=O.O=C=O.O=C=O.CC(C)(COP(=O)([O-])OP(=O)([O-])OC[C@H]1O[C@@H](N2C=NC3=C2N=CN=C3N)[C@H](O)[C@@H]1OP(=O)([O-])[O-])[C@@H](O)C(=O)NCCC(=O)NCCS.CC(C)(COP(=O)([O-])OP(=O)([O-])OC[C@H]1O[C@@H](N2C=NC3=C2N=CN=C3N)[C@H](O)[C@@H]1OP(=O)([O-])[O-])[C@@H](O)C(=O)NCCC(=O)NCCS.CC(C)(COP(=O)([O-])OP(=O)([O-])OC[C@H]1O[C@@H](N2C=NC3=C2N=CN=C3N)[C@H](O)[C@@H]1OP(=O)([O-])[O-])[C@@H](O)C(=O)NCCC(=O)NCCS.CC(C)(COP(=O)([O-])OP(=O)([O-])OC[C@H]1O[C@@H](N2C=NC3=C2N=CN=C3N)[C@H](O)[C@@H]1OP(=O)([O-])[O-])[C@@H](O)C(=O)NCCC(=O)NCCS
Status: approved, chemically balanced.
Gene Ontology function: GO:0050198 pinosylvin synthase activity
Cross-references: MetaCyc PINOSYLVIN-SYNTHASE-RXN; KEGG R02505

Enzymes curated in Swiss-Prot (3 proteins, 2 organisms):
- Pinus strobus (Eastern white pine): STS1, Pinosylvin synthase 1 (P48407; experimental; PMID:7698342); STS2, Pinosylvin synthase 2 (P48408; experimental; PMID:7698342)
- Pinus sylvestris (Scotch pine): Pinosylvin synthase (Q02323; experimental; PMID:1426272)

Literature: PMID:1426272, PMID:7698342, PMID:11880657
